EC 3.4.21.53: Endopeptidase La (BRENDA) (part 10 of 15)
Reaction: hydrolysis of proteins in presence of ATP

Post-translational modification:
- acetylation (acetylation of residue K917, located on the surface of the catalytic domain. Sirtuin 3 interacts with Lon protease and regulates its acetylation status, protein-protein docking analysis, overview); Homo sapiens [Gibellini 2014]
- acetylation (human Lon is target of deacetylase sirtuin 3 (SIRT3), likely at Lys917, which is near the catalytic dyad, thus suggesting that Lon proteolytic activity can be regulated via deacetylation); Homo sapiens [Pinti 2016]
- phosphoprotein (phosphorylation of Lon at conserved serine 654, which is located in the middle of the second alpha-helix, occurs in the Citrus host. Phosphorylation at Ser654 deactivates Lon proteolytic activity); Xanthomonas citri pv. citri [Zhou 2018]

Variants:
- Lon-2 is able to functionally complement an Escherichia coli Lon mutant; Borreliella burgdorferi [Coleman 2009]
- Pim1 mutants, are respiratory-deficient and unable to grow on non-fermentable carbon sources; Saccharomyces cerevisiae [Tsilibaris 2006]
- Pseudomonas protegens CHA1321(pycA-)/pME7402 is mutagenized by inserting transposon Tn5 in a mating with Escherichia coli W3110/pLG221. Complementation of the lon-negative mutant; Pseudomonas protegens [Takeuchi 2014]
- Walker A and B motifs, and the sensor 1 and sensor 2 are essential for the ATPase activity, while sensor 2 and the arginine finger are involved in activation of the protease domain; Thermoplasma acidophilum [Besche 2004b]
- absence of lon, results in a lack of ATP-dependent proteolysis in the mitochondrial matrix, accumulation of electron dense aggregates and large mitochondrial DNA deletions. Mutant lacking both ATPase and protease activity also fails to suppress COX assembly defects; Saccharomyces cerevisiae [Lee 2008]
- analysis of the propensity of C-His-Lon and mutant enzymes Lon-R164A, Lon-R192A, and Lon-Y294A for autodegradation reveals that Lon-Y294A is most prone to autolysis. Slight autolysis of the intact enzyme and the mutant forms of Lon-R164A and Lon-R192A is observed only in the absence of nucleotides; Escherichia coli [Kudzhaev 2015]
- attempts to construct a lonV mutant fail, lonD mutants are unable to sporulate; Myxococcus xanthus [Tsilibaris 2006]
- cells with Lon protease gene disruption overproduce pyocyanin and show increased levels of transcriptional regulator RhlR and increased expression of LasR/LasI. Regulation of RhlR/RhlI by Lon is independent of LasR/LasI; Pseudomonas aeruginosa [Takaya 2008]
- construction of a hLon mutant lacking the first 156 amino acids, the mutant's enzymatic activities and its 3D structure are severely disturbed; Homo sapiens [Kereiche 2016]
- construction of an N-terminally truncated ClpX lacking residues 1-62, ClpXDELTAN; Escherichia coli [Sivertsson 2019]
- construction of enzyme mutants, fusion of the Lon N domain to Escherichia coli ClpXDELTAN, a AAA+ enzyme that forms stable ring hexamers. Chimera307 contained the entire Lon N domain (residues 1-307) fused to ClpXDELTAN, whereas chimera211 contains the first 211 residues of Lon, which includes a globular region of the N domain but not an extended helical region. In addition, chimera211 contains disulfide bonds between the subunits of ClpXDELTAN, which have been shown to stabilize functional covalent hexamers. The ClpXDELTAN hexamerization is required for functional interaction with ClpP; Escherichia coli [Wohlever 2014]
- construction of quorum-sensing signaling system mutant strains, gene lon disrupted cells of mutant strain, CS9008 overproduce pyocyanin, the biosynthesis of which depends on the RhlR/RhlI system, and show increased levels of a transcriptional regulator RhlR, phenotype, overview; Pseudomonas aeruginosa [Takaya 2008]
- construction of randomly chosen N-terminally truncated mutants. Mutants lacking amino acids from 1 to 247 of N-terminus retain significant peptidase and ATPase activities, but lose 90% of protease activity. Further truncation of the protein results in the loss of all three activities. Mutants lacking amino acids 246-259 or 248-256 also lose all activities and quaternary structure; Brevibacillus thermoruber [Chir 2009]
- deletion mutant lacking the putative membrane-anchoring region, residues 134-170, and introduction of mutations S523A and K566A to avoid self-degrading activity. Mutant is active for peptide cleavage and both ATP-dependent and -independent protein degradation; Thermococcus onnurineus [Cha 2010]
- deletion of the transmembrane domain of LonB protease results in uncontrollable activation of the enzyme proteolytic site and in vivo autolysis yielding a stable and functionally inactive fragment consisting of both alpha-helical and proteolytic domains. The enzyme form with a transmembrane deletion and an additional site-directed mutagenesis at S509A (the catalytic Ser residue), is capable of recombination with the proteolytic-domain fragment. The mixed oligomers are proteolytically active, which indicates a crucial role of subunit interactions in the activation of the proteolytic site; Archaeoglobus fulgidus [Makhovskaya 2007]
- deletion of the transmembrane domain results in uncontrollable activation of the enzyme proteolytic site and in vivo autolysis yielding a stable and functionally inactive fragment consisting of both alpha-helical and proteolytic domains; Archaeoglobus fulgidus [Makhovskaya 2007]
- design of truncated enzyme mutants. N-terminal domain is essential for oligomerization. Truncation of N-terminal domain also leads to inactivation of proteolytic, ATPase, and chaperone-like activities of enzyme but retains the DNA-binding activity; Brevibacillus thermoruber [Lee 2004b]
- enzyme and protease ClpXP deletion mutant, no expression of a functional type II secretion system partly because of high cytosolic levels of small histone-like protein YmoA; Yersinia pestis [Jackson 2004]
- enzyme null mutant, very slow growth of strain, being not filamentous and exhibiting normal resistance to UV irradiation. Mutant displays severe defects in morphology, 80% of cells appear Y-shaped. Mutant is highly attenuated for virulence; Agrobacterium tumefaciens [Su 2006]
- generation of a single-deletion Lon mutant by gene replacement, DELTAMLon showing decreased production of conidia but increased growth of mycelia; Thermomyces lanuginosus [Cui 2017]
- generation of a single-deletion Lon mutant by gene replacement, DELTAPLon showing increased production of conidia but decreased growth of mycelia; Thermomyces lanuginosus [Cui 2017]
- generation of an insertional mutant strain with a defect in the lon gene in the background of the wild-type strain Ea1189. The Ea1189 lon mutant exhibits a mucoid colony on growth medium and produces about 10 times more amylovoran than that of the wild-type strain, which can be partially complemented. The Ea1189 lon mutant induces a typical hypersensitive response lesion on tobacco and is as pathogenic as wild-type on immature pears, although the disease progress is similar or slightly faster in the mutant at 4 days post-inoculation; Erwinia amylovora [Lee 2018]
- generation of deletion mutations MtaLonCdelta (removing residues 506-511) and MtaLonCDELTAHHE (replacing residues 118-205 with a triglycine linker) by a PCR-based strategy; Meiothermus taiwanensis [Li 2013]
- generation of mutant LonDELTANP lacking the ATP domain. Deletion of Lon's ATPase domain abrogates interactions with DNA. The DNA-binding defect of Lon protease affects TrfA proteolysis. And the Lon mutants are defective in proper cellular localization, most probably due to their impaired ability to form a nucleoprotein complex; Escherichia coli [Karlowicz 2017]
- generation of truncated enzyme versions, AAAP(residues 295-793) and AP(residues 492-793); Meiothermus taiwanensis [Su 2016]
- homozygous deletion of gene Lonp1; Homo sapiens, Mus musculus [Quiros 2014]
- in an endogenous protein tagging assay, lon mutants accumulate excessive levels of tmRNA-tagged proteins. In a reporter protein tagging assay with lambda-CI-N, lon mutants efficiently tag the reporter protein, but the tagged protein exhibits increased stability. GFP construct containing a hard-coded C-terminal tmRNA tag exhibits increased stability in lon mutant cells; Escherichia coli [Choy 2007]
- in gene disruption mutant lon::Tn10 members of the RcsA regulon and many genes of the sigmaS-dependent general stress response are upregulated. The lon mutation does not affect sigmaS levels nor sigmaS activity in general. Lon-affected genes also include the major acid resistance genes; Escherichia coli [Heuveling 2008]
- knockout mutant generation by lon gene deletion, generation of a lon/reb double knockout mutant; Azorhizobium caulinodans [Nakajima 2012]
- lon clp ppk triple mutant, rate of protein turnover ist nearly identical to that of the lon clp double mutant. Deletion mutants of lon fused to the C-terminus of maltose-binding protein; Escherichia coli [Kuroda 2006]
- lon gene mutants, form long undivided filaments upon UV irradiation; Escherichia coli [Lee 2008]
- lon mutant altered in substrate specificity. A mutation in lon that converts Glu240 to Lys results in stabilization of lon substrate RcsA in vivo but does not affect the degradation of lon substrate SulA. lon lacking 107 N-terminal residues has drastically reduced protein degrading activity in vitro; Escherichia coli [Rotanova 2006]
- lon mutant, acyl homoserine lactone levels, PpuR levels and ppuI promoter activity all increase significantly; Pseudomonas putida [Bertani 2007]
- lon mutant, confers partial resistance against colicin. Sensitivity of lon mutant to colicin can be rescued by complementation. Decrease in the protein expression levels of BtuB and OmpF in the lon mutant, which are involved in colicin translocation. Elevation of expression of the oxyS gene, which can negatively control on the expression of BtuB protein; Escherichia coli [Lee 2006a]
- lon mutants show impaired motility compared to the wild-type and a defect in biofilm formation; Pseudomonas aeruginosa [Marr 2007]
- lon mutants, accumulate abnormal proteins; Salmonella enterica subsp. enterica serovar Typhimurium [Tsilibaris 2006]
- lon mutants, accumulate abnormal proteins, form mucoid colonies and long filaments, fail to adapt rapidly to a nutrional downshift, are sensitive to UV at 30°C because of SulA accumulation, at higher temperatures they lose their sensitivity because ClpYQ takes over SulA degredation; Escherichia coli [Tsilibaris 2006]
- lon mutants, are unable to survive and proliferate murine macrophages, are extremely susceptible to hydrogen peroxide; Salmonella enterica subsp. enterica serovar Typhimurium [Tsilibaris 2006]
- lon mutants, constitutively express the hrp regulon, hypersecrete effector proteins; Pseudomonas syringae [Tsilibaris 2006]
- lon mutants, show defects in cell division, are unable to control initiation of DNA replication; Caulobacter vibrioides [Tsilibaris 2006]
- lon- mutant, most genes induced in the mutant belong to the HrpL regulon or are related to transcription, protein synthesis, and energy metabolism. A major group of genes reduced in the mutant are related to cell wall biogenesis. Exhibits elevated hrpL expression in rich medium Kingยs B, but reduced hrpL expression in minimal medium. Reduced hrpL RNA is correlated with reduced hrpR and hrpS RNAs. Shows reduced bacterial pathogenicity; Pseudomonas syringae [Lan 2007]
- lon- mutant, steroidogenic acute regulatory protein turnover is blocked; Homo sapiens [Granot 2007]
- lon- mutants survive equally well under aerobic conditions as the wild-type, but die more rapidly than the wild-type under anaerobiosis. Effect is not mediated through a compensatory increase in the Clp protease; Escherichia coli [Luo 2008]
- lon-depleted cells show little if any mitochondrial DNA damage; Homo sapiens [Lee 2008]
- lonB disruption does not affect sporulation; Bacillus subtilis [Tsilibaris 2006]
- lonS mutants, constitutively differentiated in the swarmer mode; Vibrio parahaemolyticus [Tsilibaris 2006]
- mini-Tn5lacZ1 transposon insertion in the Lon protease gene confers a hyper-swarming phenotype on Proteus mirabilis. The lon mutation increases the accumulation of mRNA for representative class 1, flhDC, class 2, fliA, and class 3, flaA genes during swarmer cell differentiation. In addition, the stability of the FlhD protein is fourfold higher in the lon::mini-Tn5lacZ1 background. Expression of a single-copy lon::lacZ fusion increases during the swarming cycle and reaches peak levels of expression at a point just after swarmer cell differentiation has initiated. In liquid media, the lon::mini-Tn5lacZ1 insertion results in motile, highly elongated cells that overexpress flagellin. The lon::mini-Tn5lacZ1 mutation results in increased expression of the hpmBA and zapA virulence genes during swarmer cell differentiation; Proteus mirabilis [Clemmer 2008]
- mutant in the lon gene, growth is impaired at high temperature. Mutants show reduced motility, less autoagglutination, and lower levels of invasion of INT407 epithelial cells. Inactivation of lon has a minor effect on the proteome; Campylobacter jejuni [Cohn 2007]
- mutants in PA1803, a close homolog of the ATP-dependent lon protease, exhibit more than 4fold-increased susceptibilities to ciprofloxacin and 2fold more susceptibilities to norfloxacin and nalidixic acid, but not to gentamicin or imipenem, as well as a characteristic elongated morphology. Complementation of the lon mutant restores wild-type antibiotic susceptibility and cell morphology; Pseudomonas aeruginosa [Brazas 2007]
- overproduction of enzyme is lethal. Overproduction specifically inhibits translation through specific activation of YoeB-dependent mRNA cleavage; Escherichia coli [Christensen 2004]
- removal of the HI(CC) domain, deletion of the HI(CC) domain leads to a complete loss of the proteolytic activity towards beta-casein by the deletion form. The deletion form Lon-dHI(CC) is unstable and it undergoes autolysis both in the absence and presence of nucleotide effectors, the autolysis of Lon-dHI(CC) is most pronounced in the presence of Mg2+ ions; Escherichia coli [Kudzhaev 2017]
- the combined absence of Lon and SecB leads to a significant increase in protein aggregation at 37°C. The most abundant aggregated species are proteins destined for export. Data suggest that Lon and SecB share some substrates and that the SecB chaperone protects them from Lon degradation at both high and low temperatures; Escherichia coli [Sakr 2010]
- total loss of lon activity leads to apoptosis; Homo sapiens [Tsilibaris 2006]
- construction of a recombinant form des-CC(G5)-Lon in which the deleted CC fragment, a deleted 108-unit coiled-coil fragment (residues M173-M280) is replaced by a pentaglycine peptide, the the ClpB chaperone of Thermus thermophilus. Analysis of enzymatic properties of des-CC(G5)-Lon-H6 (DELTArLon) mutant, overview. In the absence of nucleotide effectors as well as in the presence of free nucleotides or the ADP-Mg complex, casein is not hydrolyzed by rLon even if the duration of the experiment is increased many times. The deletion form DELTArLon is incapable of hydrolyzing beta-casein in the time interval in which the proteolytic activity of full-length rLon protease is tested; Escherichia coli [Kudzhaev 2018]
- D241A (99% of wild-type peptidase activity); Thermoplasma acidophilum [Besche 2004b]
- D508A (reduction of enzymic activity); Archaeoglobus fulgidus [Botos 2005]
- D676N (is completely inactive for protein degradation, it retains some basal ATPase activity, but no activation of ATPase activity occurs upon binding of protein substrates); Escherichia coli [Rotanova 2006]
- D676N (site-directed mutagenesis); Escherichia coli [Starkova 1998]
- D743N (site-directed mutagenesis); Escherichia coli [Starkova 1998]
- D93A mutations result in efficient splicing; Pyrococcus abyssi [OBrien 2010]
- delta75-490 (dominant negative mutant, exhibits a remarkable decrease in acyl-CoA oxidase and mislocalization of catalase to the cytoplasm. Shows lower beta-oxidation activity than wild-type); Homo sapiens [Omi 2008]
- deltaTM(1)-lon-S509A (possesses neither proteolytic nor ATPase activity, is completely stable, can be considered as model of initial active delta TM(1)-lon forms); Archaeoglobus fulgidus [Makhovskaya 2007]
- deltaTM(2)-lon-S509A (possesses neither proteolytic nor ATPase activity, is completely stable, can be considered as model of initial active delta TM(2)-lon forms); Archaeoglobus fulgidus [Makhovskaya 2007]
- deltaTM1-lon (deletion of 100-186, leads to the removal of the predicted hydrophobic site of the transmembrane domain); Archaeoglobus fulgidus [Makhovskaya 2007]
- deltaTM2-lon (deletion of 119-222, leads to the removal of the predicted hydrophobic site of the transmembrane domain); Archaeoglobus fulgidus [Makhovskaya 2007]
- E240K (site-directed mutagenesis); Escherichia coli [Ebel 1999]
- E423Q (site-directed mutagenesis, structure determination); Meiothermus taiwanensis [Su 2016]
- E423Q site-directed mutagenesis, mutation of the conserved catalytic glutamate 423 in Walker B motif treatment of Core-E423Q with Mg2+ induces the formation of the open-chambered hexamer. In the crystal, each asymmetric unit contains one hexameric assembly, with three non-neighboring protomers (B/D/F) bound to ADP and the other three (A/C/E) nucleotide free. The bound nucleotide is identified as ADP, which may have resulted from spontaneous hydrolysis of ATP. Each Core-E423Q protomer forms an alpha/beta domain capped with a distinct N-terminal three-helix bundle, a middle a domain, and a C-terminal PD, which are together organized into an elongated structure. Six LonA protomers are packed against one another like an orange's carpels and assembled into a cupcake-shaped complex; Meiothermus taiwanensis [Lin 2016]
- E424Q (site-directed mutagenesis, the mutant is unable to inactivate SulA in vivo and displays reduced rates of both basal and substrate-stimulated ATP hydrolysis. The mutant translocates and degrades CM-titinI27-sul20 and CM-titinI27-beta20 at a very slow rate. The mutation stabilizes the enzyme conformation that is active in relieving stress); Escherichia coli [Wohlever 2014]
- E424Q/S679A (site-directed mutagenesis, the mutant is unable to inactivate SulA in vivo and displays reduced rates of both basal and substrate-stimulated ATP hydrolysis); Escherichia coli [Wohlever 2014]
- E506A (reduction of enzymic activity); Archaeoglobus fulgidus [Botos 2005]
- E614K (is a dominant-negative mutant, can form mixed oligomers with wild-type lon and interferes with its activity); Escherichia coli [Rotanova 2006]
- E614K (mixed oligomeric complexes composed of wild-type lon and the inactive lon E614K mutant, results in an enzymatically inactive protein); Escherichia coli [Lee 2008]
- E614K (single point mutation in the gene lonR9); Escherichia coli [Oh 1998]
- G893A site-directed mutagenesis, the mutant shows 63% of wild-type ATPase activity, 80% of wild-type protease activity, and 2.27fold of the activation by beta-casein compared to the wild-type enzyme; Homo sapiens [Ambro 2014]
- G893A/G894A site-directed mutagenesis, the mutant shows 103% of wild-type ATPase activity, 79% of wild-type protease activity, and 0.745fold of the activation by beta-casein compared to the wild-type enzyme; Homo sapiens [Ambro 2014]
- G893A/G894P site-directed mutagenesis, the mutant shows 112% of wild-type ATPase activity, no protease activity, and 0.32fold of the activation by beta-casein compared to the wild-type enzyme; Homo sapiens [Ambro 2014]
- G893P site-directed mutagenesis, the mutant shows 89% of wild-type ATPase activity, no protease activity, and 0.49fold of the activation by beta-casein compared to the wild-type enzyme; Homo sapiens [Ambro 2014]
- G893P/G894A site-directed mutagenesis, the mutant shows 71% of wild-type ATPase activity, 8% of wild-type protease activity, and 0.23fold of the activation by beta-casein compared to the wild-type enzyme; Homo sapiens [Ambro 2014]
- G894A site-directed mutagenesis, the mutant shows 139% of wild-type ATPase activity, 76% of wild-type protease activity, and 0.49fold of the activation by beta-casein compared to the wild-type enzyme; Homo sapiens [Ambro 2014]
- G894P site-directed mutagenesis, the mutant shows 130% of wild-type ATPase activity, 84% of wild-type protease activity, and 0.23fold of the activation by beta-casein compared to the wild-type enzyme; Homo sapiens [Ambro 2014]
- G894S site-directed mutagenesis, the mutant shows 140% of wild-type ATPase activity, 47% of wild-type protease activity, and 0.88fold of the activation by beta-casein compared to the wild-type enzyme; Homo sapiens [Ambro 2014]
- H665Y (site-directed mutagenesis); Escherichia coli [Starkova 1998]
- H667Y (site-directed mutagenesis); Escherichia coli [Starkova 1998]
- H697Q (site-directed mutagenesis); Infectious bursal disease virus [Birghan 2000]
- H94A mutation results in the accumulation of precursor; Pyrococcus abyssi [OBrien 2010]
- I359M (site-directed mutagenesis); Meiothermus taiwanensis [Liao 2013]
- I398G (site-directed mutagenesis); Meiothermus taiwanensis [Su 2016]
- K332A mutation results mostly in splicing, with some accumulation of branched-ester intermediate; Pyrococcus abyssi [OBrien 2010]
- K332H mutation results mostly in splicing, with some accumulation of branched-ester intermediate; Pyrococcus abyssi [OBrien 2010]
- K332R mutation results in splicing as efficient as wild-type; Pyrococcus abyssi [OBrien 2010]
- K362A (site-directed mutagenesis); Escherichia coli [van Dyck 1998, Teichmann 1996]
- K362Q (intersubunit domain-domain interactions between ATPase and proteolytic sites by complementation); Escherichia coli [Rotanova 2006]
- K371E/K376E/R379E (site-directed mutagenesis, mutant demonstrates significantly reduced DNA binding capabilities compared to wild-type enzyme. The Lon mutant does not restore cell length in the lon-/- strain, cells remained filamentous); Escherichia coli [Karlowicz 2017]
- K529R site-directed mutagenesis, inactive mutant; Homo sapiens [Ambro 2014]
- K568A (loss of peptidase activity, retention of ATPase activity and oligomerization to hexamer); Thermoplasma acidophilum [Besche 2004a]
- K638N (constructed Lon mutant); Saccharomyces cerevisiae [van Dijl 1998]
- K638N (site-directed mutagenesis); Saccharomyces cerevisiae [Wagner 1997]
- K63A (113% of wild-type peptidase activity); Thermoplasma acidophilum [Besche 2004b]
- L91M (site-directed mutagenesis); Meiothermus taiwanensis [Liao 2013]
- L91M/I359M (site-directed mutagenesis, structure analysis with bound inhibitors); Meiothermus taiwanensis [Liao 2013]
- L91M/L188M/I359M (site-directed mutagenesis, the three mutations are introduced into the wild-type sequence to facilitate de novo phasing); Meiothermus taiwanensis [Li 2013]
- N293A (122% of wild-type peptidase activity); Thermoplasma acidophilum [Besche 2004b]
- N333A prevention of step three of the intein splicing, mutation results in the accumulation of precursor and branched-ester intermediate; Pyrococcus abyssi [OBrien 2010]
- P92A mutations results in efficient splicing; Pyrococcus abyssi [OBrien 2010]

References:
[Oh 1998] Oh, J.Y.; Eun, Y.M.; Yoo, S.J.; Seol, J.H.; Seong, I.S.; Lee, C.S.; Chung, C.H. LonR9 carrying a single Glu614 to Lys mutation inhibits the ATP-dependent protease La (Lon) by forming mixed oligomeric complexes (1998), Biochem. Biophys. Res. Commun., 250, 32-35.
[Wagner 1997] Wagner, I.; van Dyck, L.; Savel'ev, A.S.; Neupert, W.; Langer, T. Autocatalytic processing of the ATP-dependent PIM1 protease: crucial function of a pro-region for sorting to mitochondria (1997), EMBO J., 16, 7317-7325.
[Birghan 2000] Birghan, C.; Mundt, E.; Gorbalenya, A.E. A non-canonical lon proteinase lacking the ATPase domain employs the ser-Lys catalytic dyad to exercise broad control over the life cycle of a double-stranded RNA virus (2000), EMBO J., 19, 114-123.
[Starkova 1998] Starkova, N.N.; Koroleva, E.P.; Rumsh, L.D.; Ginodman, L.M.; Rotanova, T.V. Mutations in the proteolytic domain of Escherichia coli protease Lon impair the ATPase activity of the enzyme (1998), FEBS Lett., 422, 218-220.
[van Dyck 1998] van Dyck, L.; Neupert, W.; Langer, T. The ATP-dependent PIM1 protease is required for the expression of intron-containing genes in mitochondria (1998), Genes Dev., 12, 1515-1524.
[Ebel 1999] Ebel, W.; Skinner, M.M.; Dierksen, K.P.; Scott, J.M.; Trempy, J.E. A conserved domain in Escherichia coli Lon protease is involved in substrate discriminator activity (1999), J. Bacteriol., 181, 2236-2243.
[Teichmann 1996] Teichmann, U.; van Dyck, L.; Guiard, B.; Fischer, H.; Glockshuber, R.; Neupert, W.; Langer, T. Substitution of PIM1 protease in mitochondria by Escherichia coli Lon protease (1996), J. Biol. Chem., 271, 10137-10142.
[van Dijl 1998] van Dijl, J.M.; Kutejova, E.; Suda, K.; Perecko, D.; Schatz, G.; Suzuki, C.K. The ATPase and protease domains of yeast mitochondrial Lon: roles in proteolysis and respiration-dependent growth (1998), Proc. Natl. Acad. Sci. USA, 95, 10584-10589.
[Besche 2004a] Besche, H.; Zwickl, P. The Thermoplasma acidophilum Lon protease has a Ser-Lys dyad active site (2004), Eur. J. Biochem., 271, 4361-4365.
[Besche 2004b] Besche, H.; Tamura, N.; Tamura, T.; Zwickl, P. Mutational analysis of conserved AAA+ residues in the archaeal Lon protease from Thermoplasma acidophilum (2004), FEBS Lett., 574, 161-166.
[Lee 2004b] Lee, A.Y.; Hsu, C.H.; Wu, S.H. Functional domains of Brevibacillus thermoruber lon protease for oligomerization and DNA binding: role of N-terminal and sensor and substrate discrimination domains (2004), J. Biol. Chem., 279, 34903-34912.
[Botos 2005] Botos, I.; Melnikov, E.E.; Cherry, S.; Kozlov, S.; Makhovskaya, O.V.; Tropea, J.E.; Gustchina, A.; Rotanova, T.V.; Wlodawer, A. Atomic-resolution crystal structure of the proteolytic domain of Archaeoglobus fulgidus lon reveals the conformational variability in the active sites of lon proteases (2005), J. Mol. Biol., 351, 144-157.
[Su 2006] Su, S.; Stephens, B.B.; Alexandre, G.; Farrand, S.K. Lon protease of the alpha-proteobacterium Agrobacterium tumefaciens is required for normal growth, cellular morphology and full virulence (2006), Microbiology, 152, 1197-1207.
[Christensen 2004] Christensen, S.K.; Maenhaut-Michel, G.; Mine, N.; Gottesman, S.; Gerdes, K.; Van Melderen, L. Overproduction of the Lon protease triggers inhibition of translation in Escherichia coli: involvement of the yefM-yoeB toxin-antitoxin system (2004), Mol. Microbiol., 51, 1705-1717.
[Jackson 2004] Jackson, M.W.; Silva-Herzog, E.; Plano, G.V. The ATP-dependent ClpXP and Lon proteases regulate expression of the Yersinia pestis type III secretion system via regulated proteolysis of YmoA, a small histone-like protein (2004), Mol. Microbiol., 54, 1364-1378.
[Brazas 2007] Brazas, M.D.; Breidenstein, E.B.; Overhage, J.; Hancock, R.E. Role of lon, an ATP-dependent protease homolog, in resistance of Pseudomonas aeruginosa to ciprofloxacin (2007), Antimicrob. Agents Chemother., 51, 4276-4283.
[Cohn 2007] Cohn, M.T.; Ingmer, H.; Mulholland, F.; J?rgensen, K.; Wells, J.M.; Br?ndsted, L. Contribution of conserved ATP-dependent proteases of Campylobacter jejuni to stress tolerance and virulence (2007), Appl. Environ. Microbiol., 73, 7803-7813.
[Luo 2008] Luo, S.; McNeill, M.; Myers, T.G.; Hohman, R.J.; Levine, R.L. Lon protease promotes survival of Escherichia coli during anaerobic glucose starvation (2008), Arch. Microbiol., 189, 181-185.
[Lee 2006a] Lee, Y.Y.; Hu, H.T.; Liang, P.H.; Chak, K.F. An E. coli lon mutant conferring partial resistance to colicin may reveal a novel role in regulating proteins involved in the translocation of colicin (2006), Biochem. Biophys. Res. Commun., 345, 1579-1585.
[Lee 2008] Lee, I.; Suzuki, C.K. Functional mechanics of the ATP-dependent Lon protease- lessons from endogenous protein and synthetic peptide substrates (2008), Biochim. Biophys. Acta, 1784, 727-735.
[Kuroda 2006] Kuroda, A. A polyphosphate-lon protease complex in the adaptation of Escherichia coli to amino acid starvation (2006), Biosci. Biotechnol. Biochem., 70, 325-331.
[Bertani 2007] Bertani, I.; Rampioni, G.; Leoni, L.; Venturi, V. The Pseudomonas putida Lon protease is involved in N-acyl homoserine lactone quorum sensing regulation (2007), BMC Microbiol., 7, 71.
[Choy 2007] Choy, J.S.; Aung, L.L.; Karzai, A.W. Lon protease degrades transfer-messenger RNA-tagged proteins (2007), J. Bacteriol., 189, 6564-6571.
[Omi 2008] Omi, S.; Nakata, R.; Okamura-Ikeda, K.; Konishi, H.; Taniguchi, H. Contribution of peroxisome-specific isoform of Lon protease in sorting PTS1 proteins to peroxisomes (2008), J. Biochem., 143, 649-660.
[Marr 2007] Marr, A.K.; Overhage, J.; Bains, M.; Hancock, R.E. The Lon protease of Pseudomonas aeruginosa is induced by aminoglycosides and is involved in biofilm formation and motility (2007), Microbiology, 153, 474-482.
[Granot 2007] Granot, Z.; Kobiler, O.; Melamed-Book, N.; Eimerl, S.; Bahat, A.; Lu, B.; Braun, S.; Maurizi, M.R.; Suzuki, C.K.; Oppenheim, A.B.; Orly, J. Turnover of mitochondrial steroidogenic acute regulatory (StAR) protein by Lon protease: the unexpected effect of proteasome inhibitors (2007), Mol. Endocrinol., 21, 2164-2177.
[Lan 2007] Lan, L.; Deng, X.; Xiao, Y.; Zhou, J.M.; Tang, X. Mutation of Lon protease differentially affects the expression of Pseudomonas syringae type III secretion system genes in rich and minimal media and reduces pathogenicity (2007), Mol. Plant Microbe Interact., 20, 682-696.
[Rotanova 2006] Rotanova, T.V.; Botos, I.; Melnikov, E.E.; Rasulova, F.; Gustchina, A.; Maurizi, M.R.; Wlodawer, A. Slicing a protease: structural features of the ATP-dependent Lon proteases gleaned from investigations of isolated domains (2006), Protein Sci., 15, 1815-1828.
[Tsilibaris 2006] Tsilibaris, V.; Maenhaut-Michel, G.; Van Melderen, L. Biological roles of the Lon ATP-dependent protease (2006), Res. Microbiol., 157, 701-713.
[Makhovskaya 2007] Makhovskaya, O.V.; Kozlov, S.; Botos, I.; Stepnov, A.A.; Andrianova, A.G.; Gushchina, A.E.; Wlodawer, A.; Melnikov, E.E.; Rotanova, T.V. Forms of LonB protease from Archaeoglobus fulgidus devoid of the transmembrane domain: the contribution of the quaternary structure to the regulation of enzyme proteolytic activity (2007), Russ. J. Bioorg. Chem., 33, 610-613.
[Takaya 2008] Takaya, A.; Tabuchi, F.; Tsuchiya, H.; Isogai, E.; Yamamoto, T. Negative regulation of quorum-sensing systems in Pseudomonas aeruginosa by ATP-dependent Lon protease (2008), J. Bacteriol., 190, 4181-4188.
[Chir 2009] Chir, J.L.; Liao, J.H.; Lin, Y.C.; Wu, S.H. The N-terminal sequence after residue 247 plays an important role in structure and function of Lon protease from Brevibacillus thermoruber WR-249 (2009), Biochem. Biophys. Res. Commun., 382, 762-765.
[Clemmer 2008] Clemmer, K.M.; Rather, P.N. The Lon protease regulates swarming motility and virulence gene expression in Proteus mirabilis (2008), J. Med. Microbiol., 57, 931-937.
[Heuveling 2008] Heuveling, J.; Possling, A.; Hengge, R. A role for Lon protease in the control of the acid resistance genes of Escherichia coli (2008), Mol. Microbiol., 69, 534-547.
[Sakr 2010] Sakr, S.; Cirinesi, A.M.; Ullers, R.S.; Schwager, F.; Georgopoulos, C.; Genevaux, P. Lon protease quality control of presecretory proteins in Escherichia coli and its dependence on the SecB and DnaJ (Hsp40) chaperones (2010), J. Biol. Chem., 285, 23506-23514.
[Coleman 2009] Coleman, J.L.; Katona, L.I.; Kuhlow, C.; Toledo, A.; Okan, N.A.; Tokarz, R.; Benach, J.L. Evidence that two ATP-dependent (Lon) proteases in Borrelia burgdorferi serve different functions (2009), PLoS Pathog., 5, e1000676.
[OBrien 2010] OBrien, K.M.; Schufreider, A.K.; McGill, M.A.; OBrien, K.M.; Reitter, J.N.; Mills, K.V. Mechanism of protein splicing of the Pyrococcus abyssi lon protease intein (2010), Biochem. Biophys. Res. Commun., 403, 457-461.
[Cha 2010] Cha, S.S.; An, Y.J.; Lee, C.R.; Lee, H.S.; Kim, Y.G.; Kim, S.J.; Kwon, K.K.; De Donatis, G.M.; Lee, J.H.; Maurizi, M.R.; Kang, S.G. Crystal structure of Lon protease: molecular architecture of gated entry to a sequestered degradation chamber (2010), EMBO J., 29, 3520-3530.
[Liao 2013] Liao, J.H.; Ihara, K.; Kuo, C.I.; Huang, K.F.; Wakatsuki, S.; Wu, S.H.; Chang, C.I. Structures of an ATP-independent Lon-like protease and its complexes with covalent inhibitors (2013), Acta Crystallogr. Sect. D, 69, 1395-1402.
[Li 2013] Li, J.K.; Liao, J.H.; Li, H.; Kuo, C.I.; Huang, K.F.; Yang, L.W.; Wu, S.H.; Chang, C.I. The N-terminal substrate-recognition domain of a LonC protease exhibits structural and functional similarity to cytosolic chaperones (2013), Acta Crystallogr. Sect. D, 69, 1789-1797.
[Nakajima 2012] Nakajima, A.; Aono, T.; Tsukada, S.; Siarot, L.; Ogawa, T.; Oyaizu, H. Lon protease of Azorhizobium caulinodans ORS571 is required for suppression of reb gene expression (2012), Appl. Environ. Microbiol., 78, 6251-6261.
[Quiros 2014] Quiros, P.M.; Espanol, Y.; Acin-Perez, R.; Rodriguez, F.; Barcena, C.; Watanabe, K.; Calvo, E.; Loureiro, M.; Fernandez-Garcia, M.S.; Fueyo, A.; Vazquez, J.; Enriquez, J.A.; Lopez-Otin, C. ATP-dependent Lon protease controls tumor bioenergetics by reprogramming mitochondrial activity (2014), Cell Rep., 8, 542-556.
[Takeuchi 2014] Takeuchi, K.; Tsuchiya, W.; Noda, N.; Suzuki, R.; Yamazaki, T.; Haas, D. Lon protease negatively affects GacA protein stability and expression of the Gac/Rsm signal transduction pathway in Pseudomonas protegens (2014), Environ. Microbiol., 16, 2538-2549.
[Ambro 2014] Ambro, L.; Pevala, V.; Ondrovicova, G.; Bellova, J.; Kunova, N.; Kutejova, E.; Bauer, J. Mutations to a glycine loop in the catalytic site of human Lon changes its protease, peptidase and ATPase activities (2014), FEBS J., 281, 1784-1797.
[Gibellini 2014] Gibellini, L.; Pinti, M.; Beretti, F.; Pierri, C.L.; Onofrio, A.; Riccio, M.; Carnevale, G.; De Biasi, S.; Nasi, M.; Torelli, F.; Boraldi, F.; De Pol, A.; Cossarizza, A. Sirtuin 3 interacts with Lon protease and regulates its acetylation status (2014), Mitochondrion, 18, 76-81.
[Wohlever 2014] Wohlever, M.L.; Baker, T.A.; Sauer, R.T. Roles of the N domain of the AAA+ Lon protease in substrate recognition, allosteric regulation and chaperone activity (2014), Mol. Microbiol., 91, 66-78.
[Kudzhaev 2017] Kudzhaev, A.; Andrianova, A.; Dubovtseva, E.; Serova, O.; Rotanova, T. Role of the inserted alpha-helical domain in E. coli ATP-dependent lon protease function (2017), Acta Naturae, 9, 75-81 .
[Pinti 2016] Pinti, M.; Gibellini, L.; Nasi, M.; De Biasi, S.; Bortolotti, C.A.; Iannone, A.; Cossarizza, A. Emerging role of Lon protease as a master regulator of mitochondrial functions (2016), Biochim. Biophys. Acta, 1857, 1300-1306 .
[Cui 2017] Cui, X.; Wei, Y.; Xie, X.L.; Chen, L.N.; Zhang, S.H. Mitochondrial and peroxisomal Lon proteases play opposing roles in reproduction and growth but co-function in the normal development, stress resistance and longevity of Thermomyces lanuginosus (2017), Fungal Genet. Biol., 103, 42-54 .
[Karlowicz 2017] Karlowicz, A.; Wegrzyn, K.; Gross, M.; Kaczynska, D.; Ropelewska, M.; Siemiatkowska, M.; Bujnicki, J.M.; Konieczny, I. Defining the crucial domain and amino acid residues in bacterial Lon protease for DNA binding and processing of DNA-interacting substrates (2017), J. Biol. Chem., 292, 7507-7518 .
[Zhou 2018] Zhou, X.; Teper, D.; Andrade, M.O.; Zhang, T.; Chen, S.; Song, W.Y.; Wang, N. A phosphorylation switch on Lon protease regulates bacterial type III secretion system in host (2018), mBio, 9, e02146-17 .
[Lee 2018] Lee, J.H.; Ancona, V.; Zhao, Y. Lon protease modulates virulence traits in Erwinia amylovora by direct monitoring of major regulators and indirectly through the Rcs and Gac-Csr regulatory systems (2018), Mol. Plant Pathol., 19, 827-840 .
[Kudzhaev 2015] Kudzhaev, A.; Andrianova, A.; Serova, O.; Arkhipova, V.; Dubovtseva, E.; Rotanova, T. The effect of mutations in the inserted domain of ATP-dependent Lon protease from E. coli on the enzyme function (2015), Russ. J. Bioorg. Chem., 41, 518-524 .
[Kudzhaev 2018] Kudzhaev, A.; Dubovtseva, E.; Serova, O.; Andrianova, A.; Rotanova, T. Effect of the deletion of the (173-280) fragment of the inserted alpha-helical domain on the functional properties of ATP-dependent Lon protease from E. coli (2018), Russ. J. Bioorg. Chem., 44, 518-527 .
[Kereiche 2016] Kereiche, S.; Kovacik, L.; Bednar, J.; Pevala, V.; Kunova, N.; Ondrovicova, G.; Bauer, J.; Ambro, L.; Bellova, J.; Kutejova, E.; Raska, I. The N-terminal domain plays a crucial role in the structure of a full-length human mitochondrial Lon protease (2016), Sci. Rep., 6, 33631 .
[Sivertsson 2019] Sivertsson, E.M.; Jackson, S.E.; Itzhaki, L.S. The AAA+ protease ClpXP can easily degrade a 31 and a 52-knotted protein (2019), Sci. Rep., 9, 2421 .
[Lin 2016] Lin, C.C.; Su, S.C.; Su, M.Y.; Liang, P.H.; Feng, C.C.; Wu, S.H.; Chang, C.I. Structural insights into the allosteric operation of the Lon AAA+ protease (2016), Structure, 24, 667-675 .
[Su 2016] Su, S.C.; Lin, C.C.; Tai, H.C.; Chang, M.Y.; Ho, M.R.; Babu, C.S.; Liao, J.H.; Wu, S.H.; Chang, Y.C.; Lim, C.; Chang, C.I. Structural basis for the magnesium-dependent activation and hexamerization of the Lon AAA+ protease (2016), Structure, 24, 676-686 .